BIRC (Anti apoptotic)
Signalling relations curated in SPIKE. Organism: Homo sapiens.

- Family with members: BIRC6, BIRC5, BIRC3, BIRC2, NAIP, BIRC8, BIRC7